Pathway figure: Schematic diagrams comparing 1O2-mediated and EX-dependent signaling in light-grown flu mutants following a dark-to-light shift (A) and in wild type exposed to a mild higher light/lower temperature stress (B)
Paper: Singlet oxygen-mediated signaling in plants: moving from flu to wild type reveals an increasing complexity. Chanhong Kim, et al. Photosynth Res. ;116(0):10.1007/s11120-013-9876-4. PMC3833438, F2

Caption: Schematic diagrams comparing 1O2-mediated and EX-dependent signaling in light-grown flu mutants following a dark-to-light shift (A) and in wild type exposed to a mild higher light/lower temperature stress (B). A The flu mutant suffers from an impairment of negative feedback control of tetrapyrrole synthesis. In the dark, the mutant overaccumulates Pchlide within chloroplast membranes. During re-illumination, excited Pchlide acts as a photosensitizer and generates highly reactive 1O2 by energy transfer to ground state 3O2. 1O2-mediated and EX-dependent signaling in the flu mutant operates as a default pathway that leads to an almost immediate loss of chloroplast integrity and a subsequent cell death. As indicated by question marks, it is not clear yet whether 1O2-responsive genes cause the loss of chloroplast integrity or chloroplast leakage is triggered by a separate 1O2-dependent mechanism. In flu, 1O2-mediated changes depend on EX1 and EX2 and are suppressed in flu/ex1/ex2 triple mutants. B In wild type exposed to mild light stress, chlorophyll associated with PSII rather than Pchlide acts as a photosensitizer. Besides 1O2, wild type under mild light stress produces enhanced amounts of H2O2. It is not known yet whether H2O2 antagonizes 1O2-mediated responses directly by suppressing 1O2 production or indirectly via gene expression changes. 1O2-mediated chloroplast leakage and programed cell death are controlled by several modulators that in addition to H2O2 include the PLEIOTROPIC RESPONSE LOCUS (PRL) 1 protein () and stress acclimation triggered by pre-stress or 1O2-mediated gene expression changes. 1O2-mediated responses of plants exposed to mild light stress depend on EX1 and EX2 and are suppressed in ex1/ex2 plants ()
